MNXR194217: reaction in the MetaNetX namespace

Reaction: 2-ethyl-L-serine (MNXM1114864) = formaldehyde (MNXM1364673) + (2S)-2-aminobutanoate (MNXM17054)
Mass and charge balanced.
Compounds:
- 2-ethyl-L-serine (MNXM1114864; chebi:149760), C5H11NO3, charge 0, SMILES CC[C@]([NH3+])(CO)C(=O)[O-]
- formaldehyde (MNXM1364673; chebi:16842), CH2O, charge 0, SMILES [H]C([H])=O
- (2S)-2-aminobutanoate (MNXM17054; chebi:74359), C4H9NO2, charge 0, SMILES CC[C@H]([NH3+])C(=O)[O-]

The same reaction in each source database:
- Rhea 64168: 2-ethyl-L-serine = (2S)-2-aminobutanoate + formaldehyde
